Protein pupylation in Rhodococcus jostii (strain RHA1)

Class: Protein modification

Member: Pup--protein ligase, gene pafA (RHA1_ro00841), UniProt Q0SIG2, EC 6.3.1.19
  ATP + [prokaryotic ubiquitin-like protein]-L-glutamate + [protein]-L-lysine = ADP + phosphate + N(6)-([prokaryotic ubiquitin-like protein]-gamma-L-glutamyl)-[protein]-L-lysine.
  Function: Catalyzes the covalent attachment of the prokaryotic ubiquitin-like protein modifier Pup to the proteasomal substrate proteins, thereby targeting them for proteasomal degradation. This tagging system is termed pupylation. The ligation reaction involves the side-chain carboxylate of the C-terminal glutamate of Pup and the side-chain amino group of a substrate lysine.
  Evidence for the pathway: by sequence model
